a 3-methyl-2-oxobutanoyl-[3-methyl-2-oxobutanoyl-carrier protein] (cpd48659) in ModelSEED biochemistry

formula C19H32N3O10PR2S, charge 0; SMILES *[NH2+][C@@H](COP(=O)([O-])OCC(C)(C)[C@@H](O)C(=O)NCCC(=O)NCCSC(=O)C(=O)C(C)C)C(*)=O

Synonyms: a 2-keto-isovaleryl-[2-keto-isovaleryl-carrier protein]

MetaCyc Charged-3-methyl-2-oxobutanoyl-Carrier-Proteins

Formed in:
- (3-methyl-2-oxobutanoyl)adenylate + a holo-[3-methyl-2-oxobutanoyl-carrier protein] <=> AMP + H+ + a 3-methyl-2-oxobutanoyl-[3-methyl-2-oxobutanoyl-carrier protein] (rxn57422)
- NADP + a (2R)-2-hydroxy-3-methylbutanoyl-[3-methyl-2-oxobutanoyl-carrier protein] <=> NADPH + H+ + a 3-methyl-2-oxobutanoyl-[3-methyl-2-oxobutanoyl-carrier protein] (rxn57989)